EC 3.1.3.2: acid phosphatase (BRENDA) (part 3 of 16)
Expression in Arabidopsis thaliana: expressed in the vasculature, pollen grains and roots [Kuang 2009]; up-regulated (AtPAP26 is markedly up-regulated in response to phosphate deprivation) [Tran 2010]; up-regulated (Northern blot analysis reveal AtTLP18.3 with a diurnally fluctuating expression pattern in wild-type plants. The transcripts show 2 high expression peaks, at 8 and 16 h after lights are 14 turned on) [Wu 2011]; up-regulated (expression of AtPAP10 is specifically induced by phosphate limitation at both transcriptional and posttranscriptional levels) [Wang 2011]; up-regulated (a decrease of local, external phosphate availability is sufficient to induce isoform PAP10 transcription in roots in the presence of sucrose, a systemic signal from shoots, whereas the magnitude of the induction is affected by the phosphate status of the whole plant. Once the PAP10 mRNAs are synthesized in roots, subsequent accumulation of PAP10 proteins in root cells and increase in PAP10 activity on the root surface are mainly controlled by local signalling) [Zhang 2014]; down-regulated (salt stress (50 mM NaCl) causes inhibition in acid phosphatase activity of salt-sensitive Arabidopsis thaliana ecotypes NOK2, N1438, and N1380) [Nasri 2016]; up-regulated (in the presence of 50 mM NaCl, acid phosphatase activity of salt-tolerant Arabidopsis thaliana ecotype Columbia is increased in the first 24 h) [Nasri 2016]
Localisation in Arabidopsis thaliana: vacuole [Veljanovski 2006]
Source tissue in Arabidopsis thaliana: root [Coello 2002, Veljanovski 2006, Siddique 2009, Reddy 2010, Kuang 2009, Jin 2011]; shoot [Veljanovski 2006]; leaf [Zhang 2008, Wang 2011]; seedling [Siddique 2009]; seed [Reddy 2010, Nasri 2016]; pollen (strong expression in the early stages of seedling growth and pollen germination) [Kuang 2009]; seedling (strong expression in the early stages of seedling growth and pollen germination) [Kuang 2009]; vasculature [Kuang 2009]; cell suspension culture [Tran 2010]; flower [Wang 2011]; root (AtPAP10 is predominantly associated with the root surface after secretion rather than being released into the rhizosphere) [Wang 2011]; silique [Wang 2011]; stem [Wang 2011]; root (a decrease of local, external phosphate availability is sufficient to induce isoform PAP10 transcription in roots in the presence of sucrose, a systemic signal from shoots, whereas the magnitude of the induction is affected by the phosphate status of the whole plant. Once the PAP10 mRNAs are synthesized in roots, subsequent accumulation of PAP10 proteins in root cells and increase in PAP10 activity on the root surface are mainly controlled by local signalling. Under phosphate deficiency ethylene mainly modulates enzymatic activity of PAP10 on the root surface, but not PAP10 transcription and protein accumulation) [Zhang 2014]
Post-translational modification in Arabidopsis thaliana: glycoprotein [Veljanovski 2006, Tran 2010]; glycoprotein (differential glycosylation influences the subcellular targeting and substrate selectivity of AtPAP26) [Tran 2010]
Variants in Arabidopsis thaliana: A385V (mutation in metallophosphatase domain results in complete loss of enzymatic activity) [Wang 2011]; D167N (mutation in metallophosphatase domain results in complete loss of enzymatic activity) [Wang 2011]; E340K (mutation in metallophosphatase domain results in complete loss of enzymatic activity) [Wang 2011]; E363K (mutation in metallophosphatase domain results in complete loss of enzymatic activity) [Wang 2011]; G169E (mutation in metallophosphatase domain results in complete loss of enzymatic activity) [Wang 2011]; G195D (mutation in metallophosphatase domain results in complete loss of enzymatic activity) [Wang 2011]; G27E (mutation not in metallophosphatase domain results in partial loss of enzymatic activity) [Wang 2011]; G420R (mutation in metallophosphatase domain results in complete loss of enzymatic activity) [Wang 2011]; G55D (mutation not metallophosphatase domain results in partial loss of enzymatic activity) [Wang 2011]; G67R (mutation not metallophosphatase domain results in complete loss of enzymatic activity) [Wang 2011]; P250L (mutation in metallophosphatase domain results in complete loss of enzymatic activity) [Wang 2011]; R274K (mutation in metallophosphatase domain results in complete loss of enzymatic activity) [Wang 2011]; R415K (mutation in metallophosphatase domain results in complete loss of enzymatic activity) [Wang 2011]; R455K (mutation in metallophosphatase domain results in complete loss of enzymatic activity) [Wang 2011]
Subunits in Arabidopsis thaliana: two proteins of 52000 Da and 63000 Da are detected by SDS-PAGE [Coello 2002]; homodimer (2 * 51000, predicted size of the mature polypeptide) [Veljanovski 2006]; homodimer (2 * 55000, gel filtration) [Veljanovski 2006]; monomer (1 * 60000, SDS-PAGE) [Kuang 2009]; monomer (1 * 60000, His-tagged protein, SDS-PAGE, gel filtration) [Kuang 2009]; homodimer (gel filtration, 2 * 60000) [Tran 2010]; monomer (1 * 55000, SDS-PAGE) [Tran 2010]; oligomer (electrophoresis under non-reducing conditions) [Wang 2011]
Molecular weight in Arabidopsis thaliana: 51000 Da (2 * 51000, predicted size of the mature polypeptide) [Veljanovski 2006]; 55000 Da (2 * 55000, gel filtration) [Veljanovski 2006]; 102000 Da (predicted size of the mature polypeptide) [Veljanovski 2006]; 110000 Da (gel filtration) [Veljanovski 2006]; 60400 Da (SDS-PAGE) [Zhang 2008]; 58000 Da (gel filtration) [Kuang 2009]; 60000 Da (His-tagged protein, SDS-PAGE, gel filtration) [Kuang 2009]; 60000 Da (1 * 60000, SDS-PAGE) [Kuang 2009]; 55000 Da (SDS-PAGE) [Tran 2010]; 60000 Da (SDS-PAGE) [Tran 2010]; 130000 Da (gel filtration, native molecular mass) [Tran 2010]; 54200 Da (predicted from cDNA) [Wang 2011]; 70000 Da (SDS-PAGE, GST fusion protein) [Wang 2011]; 250000 Da (oligomer structure, using in-gel assays (electrophoresis under non-reducing conditions)) [Wang 2011]
pH optimum in Arabidopsis thaliana: 5 [Coello 2002]; 5.6 [Veljanovski 2006, Tran 2010]; 4.5 [Kuang 2009]; 5.5 (assay at) [Jin 2011]; 5.6 (assay at) [Tran 2010]; 4 (assay at) [Wu 2011]; 5 (optimal activity between pH 5-6) [Wang 2011]
pH range in Arabidopsis thaliana: 7-8 (significant activity) [Tran 2010]; 3.5-4.5 (highest activity) [Wu 2011]
Temperature optimum in Arabidopsis thaliana: 37 °C (assay at) [Jin 2011, Wu 2011]; 25 °C (assay at) [Tran 2010]; 60 °C (highest activity) [Wang 2011]
Temperature range in Arabidopsis thaliana: 23-37 °C [Kuang 2009]; 23-37 °C (highest activity) [Kuang 2009]; 30-45 °C (highest activity) [Wu 2011]; 25-75 °C (active between) [Wang 2011]
pI in Arabidopsis thaliana: 5.9 (isoelectric focusing, pH-gradient: pH 3.5-10) [Coello 2002]
pH stability in Arabidopsis thaliana: 4.7-6.6 (half-maximal activity is obtained at pH 4.7 and 6.6) [Veljanovski 2006]
Thermal stability in Arabidopsis thaliana: 23-37 °C (most stable) [Kuang 2009]
Crystal structure in Arabidopsis thaliana: AtTLP18.3 proteins are crystallized by the hanging drop vapor diffusion method at 23°C. X-ray crystallography reveal the folding of AtTLP18.3 as a three-layer sandwich with 3 alpha-helices in the upper layer, 4 beta-sheets in the middle layer, and 2 alpha-helices in the lower layer, which resembles a Rossmann fold [Wu 2011]
Cloning in Arabidopsis thaliana: expressed in Escherichia coli strain BL21 and Saccharomyces cerevisiae [Zhang 2008]; expression in Agrobacterium tumefaciens [Siddique 2009]; His-tagged version expressed in Escherichia coli [Reddy 2010]; expression in Nicotiana tabacum [Kuang 2009]; His-tagged version expressed inNicotiana tabacum, GST-fusion protein (without any enzyme activity) expressed in Escherichia coli [Kuang 2009]; expressed in Escherichia coli as a GST-tagged fusion protein [Wu 2011]; expressed in Escherichia coli as a GST-fusion protein [Wang 2011]
Purification in Arabidopsis thaliana: SO3- Fractogel EMD-650 column chromatography [Veljanovski 2006]; His-Catch metal-chelating cellulose column chromatography [Zhang 2008]; immobilized metal ion affinity chromatography (Ni2+) [Reddy 2010]; cation-exchange chromatography, Ni2+ affinity chromatography, gel filtration [Kuang 2009]; using a GSTrap FF column [Wu 2011]; affinity chromatography and gel filtration [Wang 2011]
Names used in Arabidopsis thaliana: APase [Veljanovski 2006]; PAP26 [Veljanovski 2006]; purple acid phosphatase [Veljanovski 2006, Zhang 2008, Siddique 2009, Kuang 2009]; PAP15 [Zhang 2008]; lysophosphatidic acid phosphatase [Reddy 2010]; AtPAP15 [Kuang 2009]; lap3 [Jin 2011]; low acid phosphatase 3 [Jin 2011]; acid phosphatase [Tran 2010, Wu 2011]; AtPAP12 [Tran 2010]; AtPAP26 [Tran 2010]; AtTLP18.3 [Wu 2011]; AtPAP10 [Wang 2011]; purple acid phosphatase 10 [Wang 2011, Zhang 2014]; PAP10 [Zhang 2014]

Protein in Phaseolus vulgaris: O24319 [Vogel 2002]; red kidney bean [Valizadeh 2004, Alimoradi 2017]; PHAVU_003G170500g (Q764C1) [Yoneyama 2004]; var. Contender, three isozymes alpha, beta, and gamma [Tejera Garcia 2004]; studied in [Olczak 2007, McGeary 2009, Mohd-Pahmi 2011, Hussein 2019]; P80366 (variety red kidney bean) [Schenk 2008]; variety kidney bean [Cox 2007]; variety red kidney bean [Elliott 2006]; variety kidney bean, cultivar Ohfuku [Yoneyama 2007]; D2D4J4 [Liang 2010]
Substrates and products in Phaseolus vulgaris: 4-nitrophenyl phosphate + H2O -> 4-nitrophenol + phosphate [Valizadeh 2004, Yoneyama 2004, Alimoradi 2017, Hussein 2019]; phospho-L-tyrosine + H2O -> L-tyrosine + phosphate [Valizadeh 2004, Yoneyama 2004]; 2-phosphoglycerate + H2O -> glycerate + phosphate [Yoneyama 2004]; 3-phosphoglycerate + H2O -> glycerate + phosphate [Yoneyama 2004]; ADP + H2O -> AMP + phosphate (low activity) [Yoneyama 2004]; alpha-naphthyl phosphate + H2O -> alpha-naphthol + phosphate [Yoneyama 2004]; AMP + H2O -> adenosine + phosphate [Yoneyama 2004]; ATP + H2O -> ADP + phosphate [Yoneyama 2004, Tejera Garcia 2004]; beta-naphthyl phosphate + H2O -> beta-naphthol + phosphate [Yoneyama 2004]; D-glucose 1-phosphate + H2O -> D-glucose + phosphate [Yoneyama 2004]; D-glucose 6-phosphate + H2O -> D-glucose + phosphate [Yoneyama 2004, Tejera Garcia 2004]; substrate specificity, overview, vanadate leads to loss of phosphatase activity of the enzyme and gain of chloroperoxidase activity by the enzyme, overview [Yoneyama 2004]; phospho-L-serine + H2O -> L-serine + phosphate (low activity) [Yoneyama 2004]; phospho-L-threonine + H2O -> L-threonine + phosphate [Yoneyama 2004]; phosphoenolpyruvate + H2O -> pyruvate + phosphate [Yoneyama 2004, Tejera Garcia 2004]; phytate + H2O -> ? + phosphate (low activity) [Yoneyama 2004]; 4-nitrophenyl phosphate + H2O -> 4-nitrophenol + phosphate (high activity) [Tejera Garcia 2004]; alpha-naphthyl phosphate + H2O -> alpha-naphthol + phosphate (high activity) [Tejera Garcia 2004]; FMN + H2O -> ? + phosphate [Tejera Garcia 2004]; substrate specificity of leaf and root nodule enzymes, overview [Tejera Garcia 2004]; ribulose 1,5-bisphosphate + H2O -> ? + phosphate (high activity) [Tejera Garcia 2004]; uridine 5'-phosphate + H2O -> uridine + phosphate [Tejera Garcia 2004]; p-nitrophenyl phosphate + H2O -> p-nitrophenol + phosphate [Olczak 2007, Schenk 2008, Cox 2007, Elliott 2006]; methyl-p-nitrophenyl phosphate + H2O -> p-nitrophenol + methyl phosphate [Cox 2007]; methylphosphate + H2O -> methanol + phosphate [Cox 2007]; 2-phosphoglycerate + H2O -> glycerol + phosphate (32% activity compared to p-nitrophenyl phosphate) [Yoneyama 2007]; 3-phosphoglycerate + H2O -> glycerol + phosphate (34% activity compared to p-nitrophenyl phosphate) [Yoneyama 2007]; ADP + H2O -> AMP + phosphate (54% activity compared to p-nitrophenyl phosphate) [Yoneyama 2007]; alpha-naphthylphosphate + H2O -> alpha-naphthol + phosphate (32% activity compared to p-nitrophenyl phosphate) [Yoneyama 2007]
Substrates and products in Phaseolus vulgaris: AMP + H2O -> adenosine + phosphate (13% activity compared to p-nitrophenyl phosphate) [Yoneyama 2007]; ATP + H2O -> ADP + phosphate (40% activity compared to p-nitrophenyl phosphate) [Yoneyama 2007]; beta-naphthylphosphate + H2O -> beta-naphthol + phosphate (59% activity compared to p-nitrophenyl phosphate) [Yoneyama 2007]; D-glucose 1-phosphate + H2O -> D-glucose + phosphate (58% activity compared to p-nitrophenyl phosphate) [Yoneyama 2007]; D-glucose 6-phosphate + H2O -> D-glucose + phosphate (46% activity compared to p-nitrophenyl phosphate) [Yoneyama 2007]; diphosphate + H2O -> 2 phosphate (65% activity compared to phosphoenolpyruvate) [Yoneyama 2007]; GTP + H2O -> GDP + phosphate (16% activity compared to phosphoenolpyruvate) [Yoneyama 2007]; the enzyme shows chloroperoxidase activity after the addition of orthovanadate, no activity with bis-p-nitrophenyl phosphate [Yoneyama 2007]; p-nitrophenyl phosphate + H2O -> p-nitrophenol + phosphate (100% activity) [Yoneyama 2007]; phosphoenolpyruvate + H2O -> pyruvate + phosphate (67% activity compared to p-nitrophenyl phosphate) [Yoneyama 2007]; phosphothreonine + H2O -> threonine + phosphate (42% activity compared to p-nitrophenyl phosphate) [Yoneyama 2007]; phosphotyrosine + H2O -> tyrosine + phosphate (63% activity compared to p-nitrophenyl phosphate) [Yoneyama 2007]; phytate + H2O -> ? + phosphate (16% activity compared to p-nitrophenyl phosphate) [Yoneyama 2007]; (naphthalen-1-ylmethyl)phosphonic acid + H2O -> ? [McGeary 2009]; [(decyloxy)(naphthalen-1-yl)methyl]phosphonic acid + H2O -> ? [McGeary 2009]; [(hexyloxy)(naphthalen-1-yl)methyl]phosphonic acid + H2O -> ? [McGeary 2009]; [hydroxy(naphthalen-1-yl)methyl]phosphonic acid + H2O -> ? [McGeary 2009]; [naphthalen-1-yl(octyloxy)methyl]phosphonic acid + H2O -> ? [McGeary 2009]; p-nitrophenyl phosphate + H2O -> p-nitrophenol + phosphate (further substrates: ATP, AMP, GMP, alpha-naphthyl acid phosphate, fructose 1,6-diphosphate, D-glucose 6-phosphate, phytate) [Liang 2010]
Metals and ions in Phaseolus vulgaris: Fe2+ (native enzyme with an iron-zinc center is not activated upon reduction of the enzyme with ferrous ions and ascorbate, but the activity of recombinant enzyme is increased about 4fold) [Vogel 2002]; Iron (native enzyme with an iron-zinc center is not activated upon reduction of the enzyme with ferrous ions and ascorbate, but the activity of recombinant enzyme is increased about 4fold) [Vogel 2002]; Zinc (native enzyme with an iron-zinc center is not activated upon reduction of the enzyme with ferrous ions and ascorbate, but the activity of recombinant enzyme is increased about 4fold) [Vogel 2002]; the enzyme is not affected by citrate, EDTA, fluoride, Zn2+, Fe3+, and Mn2+ [Yoneyama 2004]; leaf and root nodule isozymes are not affected by Mg2+ and Ca2+, the leaf enzyme is also not affected by NH4+, while the root nodule enzyme is not affected by Li+ [Tejera Garcia 2004]; Fe3+ (Fe(III)Zn(II) center in the active site) [Schenk 2008]; Zn2+ (Fe(III)Zn(II) center in the active site) [Schenk 2008]; Fe3+ (108% activity at 0.01 mM) [Yoneyama 2007]; Mn2+ (106% activity at 0.01 mM) [Yoneyama 2007]; Zn2+ (101% activity at 0.01 mM) [Yoneyama 2007]; MgCl2 (5 mM) [Liang 2010]
Activators (+) in Phaseolus vulgaris: Tartrate (slight activation) [Yoneyama 2004]; phosphate starvation induces the enzyme [Tejera Garcia 2004]; EDTA (104% activity at 0.1 mM) [Yoneyama 2007]; not affected by citrate [Yoneyama 2007]; NaF (114% activity at 0.01 mM) [Yoneyama 2007]; Tartrate (110% activity at 0.1 mM) [Yoneyama 2007]
Inhibitors (-) in Phaseolus vulgaris: H2O2 (native and recombinant enzyme) [Vogel 2002]; 4'-O-(2-fluoromalonyl)-L-tyrosine-containing peptides (inhibitory potency, overview) [Valizadeh 2004]; 4'-O-(2-malonyl)-L-tyrosine-containing peptides (inhibitory potency, overview) [Valizadeh 2004]; inhibitor-enzyme interaction [Valizadeh 2004]; phospho-L-tyrosine peptide analogues (inhibitory potency of several Fmoc-O,O-tert-butyl phospho-L-tyrosine analogue peptides, overview) [Valizadeh 2004]; molybdate (complete inhibition at 0.1 mM) [Yoneyama 2004]; vanadate (30 min, 30°C, leads to complete loss of phosphatase activity of the enzyme at 0.1 mM and gain of chloroperoxidase activity by the enzyme, overview) [Yoneyama 2004]; Al3+ (strong inhibition of leaf and root nodule isozymes) [Tejera Garcia 2004]; Co2+ (inhibition of leaf and root nodule isozymes) [Tejera Garcia 2004]; Cu2+ (strong inhibition of leaf and root nodule isozymes) [Tejera Garcia 2004]; Hg2+ (strong inhibition of leaf and root nodule isozymes) [Tejera Garcia 2004]; K+ (slight inhibition of root nodule isozymes) [Tejera Garcia 2004]; Li+ (inhibits isozyme alpha from leaf) [Tejera Garcia 2004]; Mn2+ (inhibition of leaf and root nodule isozymes) [Tejera Garcia 2004]; molybdate (strong inhibition of leaf and root nodule isozymes) [Tejera Garcia 2004]; NH4+ (slight inhibition of root nodule isozymes) [Tejera Garcia 2004]; Pb2+ (strong inhibition of leaf and root nodule isozymes) [Tejera Garcia 2004]; Zn2+ (strong inhibition of leaf and root nodule isozymes) [Tejera Garcia 2004]; fluoride [Schenk 2008]; tungstate [Schenk 2008]; phosphate [Cox 2007]; fluoride (competitive inhibitor independent of pH) [Elliott 2006]; vanadate [Elliott 2006]; Mn2+ (94% residual activity at 0.1 mM) [Yoneyama 2007]; Mo6+ (13% residual activity at 0.1 mM) [Yoneyama 2007]; VO43- (5% residual activity at 0.01 mM) [Yoneyama 2007]; Zn2+ (70% residual activity at 0.1 mM) [Yoneyama 2007]; (naphthalen-1-ylmethyl)phosphonic acid [McGeary 2009]; [(decyloxy)(naphthalen-1-yl)methyl]phosphonic acid [McGeary 2009]; [(hexyloxy)(naphthalen-1-yl)methyl]phosphonic acid [McGeary 2009]; [hydroxy(naphthalen-1-yl)methyl]phosphonic acid [McGeary 2009]; [naphthalen-1-yl(octyloxy)methyl]phosphonic acid [McGeary 2009]; CaCl2 (5 mM) [Liang 2010]; CuSO4 (5 mM) [Liang 2010]; KH2PO4 (5 mM) [Liang 2010]; NaCl (5 mM) [Liang 2010]; ZnSO4 (5 mM) [Liang 2010]; [(butanoylamino)(naphthalen-1-yl)methyl]phosphonic acid [Mohd-Pahmi 2011]; [(decanoylamino)(naphthalen-1-yl)methyl]phosphonic acid [Mohd-Pahmi 2011]
Inhibitors (-) in Phaseolus vulgaris: [(dodecanoylamino)(naphthalen-1-yl)methyl]phosphonic acid [Mohd-Pahmi 2011]; [(heptanoylamino)(naphthalen-1-yl)methyl]phosphonic acid [Mohd-Pahmi 2011]; [(hexadecanoylamino)(naphthalen-1-yl)methyl]phosphonic acid [Mohd-Pahmi 2011]; [naphthalen-1-yl(octanoylamino)methyl]phosphonic acid [Mohd-Pahmi 2011]; [naphthalen-1-yl(tetradecanoylamino)methyl]phosphonic acid [Mohd-Pahmi 2011]; ((4-methoxyphenyl)(octylsulfonamido)methyl)phosphonic acid (very weak inhibitor) [Alimoradi 2017]; (dodecylsulfonamido(4-methoxyphenyl)methyl)phosphonic acid [Alimoradi 2017]; (hexadecylsulfonamido(4-methoxyphenyl)methyl)phosphonic acid [Alimoradi 2017]; (hexylsulfonamido(4-methoxyphenyl)methyl)phosphonic acid (very weak inhibitor) [Alimoradi 2017]; Diethyl (hexadecylsulfonamido(4-methoxyphenyl)methyl)phosphonate [Alimoradi 2017]; diethyl((4-methoxyphenyl)(octylsulfonamido)methyl)phosphonate (very weak inhibitor) [Alimoradi 2017]; diethyl(dodecylsulfonamido(4-methoxyphenyl)methyl)phosphonate [Alimoradi 2017]; diethyl(hexadecylsulfonamido(4-methoxyphenyl)methyl)phosphonate [Alimoradi 2017]; diethyl(hexylsulfonamido(4-methoxyphenyl)methyl)phosphonate (very weak inhibitor) [Alimoradi 2017]; L-Tartrate [Alimoradi 2017]; 1-benzyl-1H-1,2,3-triazole-4-carboxylic acid [Hussein 2019]; 1-[(2-chlorophenyl)methyl]-1H-1,2,3-triazole-4-carboxylic acid [Hussein 2019]; 1-[(4-chlorophenyl)methyl]-1H-1,2,3-triazole-4-carboxylic acid [Hussein 2019]; 1-[(4-methylphenyl)methyl]-1H-1,2,3-triazole-4-carboxylic acid [Hussein 2019]; 1-[(naphthalen-1-yl)methyl]-1H-1,2,3-triazole-4-carboxylic acid [Hussein 2019]
Ki in Phaseolus vulgaris: 0.17 mM for fluoride (at pH 4.9) [Schenk 2008]; 0.8 mM for phosphate (using methyl-p-nitrophenyl phosphate as a substrate, at pH 6.25) [Cox 2007]; 1.8 mM for phosphate (using p-nitrophenyl phosphate as a substrate, at pH 6.25) [Cox 2007]; 0.0295 mM for vanadate (competitive inhibition at pH 6.2) [Elliott 2006]; 1.1 mM for fluoride (competitive inhibition at pH 6.2) [Elliott 2006]; 0.005 mM for [(dodecanoylamino)(naphthalen-1-yl)methyl]phosphonic acid (pH 4.9, competitive inhibition constant, temperature not specified in the publication) [Mohd-Pahmi 2011]; 0.011 mM for [naphthalen-1-yl(tetradecanoylamino)methyl]phosphonic acid (pH 4.9, competitive inhibition constant, temperature not specified in the publication) [Mohd-Pahmi 2011]; 0.031 mM for [(hexadecanoylamino)(naphthalen-1-yl)methyl]phosphonic acid (pH 4.9, competitive inhibition constant, temperature not specified in the publication) [Mohd-Pahmi 2011]; 0.057 mM for [(decanoylamino)(naphthalen-1-yl)methyl]phosphonic acid (pH 4.9, competitive inhibition constant, temperature not specified in the publication) [Mohd-Pahmi 2011]; 0.195 mM for [naphthalen-1-yl(octanoylamino)methyl]phosphonic acid (pH 4.9, competitive inhibition constant, temperature not specified in the publication) [Mohd-Pahmi 2011]; 0.222 mM for [(heptanoylamino)(naphthalen-1-yl)methyl]phosphonic acid (pH 4.9, competitive inhibition constant, temperature not specified in the publication) [Mohd-Pahmi 2011]; 0.238 mM for [(butanoylamino)(naphthalen-1-yl)methyl]phosphonic acid (pH 4.9, competitive inhibition constant, temperature not specified in the publication) [Mohd-Pahmi 2011]; 0.0011 mM for (hexadecylsulfonamido(4-methoxyphenyl)methyl)phosphonic acid (at pH 4.9 and 25°C) [Alimoradi 2017]; 0.013 mM for diethyl(hexadecylsulfonamido(4-methoxyphenyl)methyl)phosphonate (at pH 4.9 and 25°C) [Alimoradi 2017]; 0.095 mM for (dodecylsulfonamido(4-methoxyphenyl)methyl)phosphonic acid (at pH 4.9 and 25°C) [Alimoradi 2017]; 0.202 mM for diethyl(dodecylsulfonamido(4-methoxyphenyl)methyl)phosphonate (at pH 4.9 and 25°C) [Alimoradi 2017]; 0.783 mM for L-Tartrate (at pH 4.9 and 25°C) [Alimoradi 2017]; 0.438 mM for 1-[(2-chlorophenyl)methyl]-1H-1,2,3-triazole-4-carboxylic acid (at pH 4.9 and 25°C) [Hussein 2019]; 0.951 mM for 1-[(4-methylphenyl)methyl]-1H-1,2,3-triazole-4-carboxylic acid (at pH 4.9 and 25°C) [Hussein 2019]; 0.963 mM for 1-benzyl-1H-1,2,3-triazole-4-carboxylic acid (at pH 4.9 and 25°C) [Hussein 2019]; 1.073 mM for 1-[(4-chlorophenyl)methyl]-1H-1,2,3-triazole-4-carboxylic acid (at pH 4.9 and 25°C) [Hussein 2019]
Ki in Phaseolus vulgaris: 2.276 mM for 1-[(naphthalen-1-yl)methyl]-1H-1,2,3-triazole-4-carboxylic acid (at pH 4.9 and 25°C) [Hussein 2019]
IC50 in Phaseolus vulgaris: 0.008 mM for [(decyloxy)(naphthalen-1-yl)methyl]phosphonic acid (pH 6.2) [McGeary 2009]; 0.1 mM for [naphthalen-1-yl(octyloxy)methyl]phosphonic acid (pH 6.2) [McGeary 2009]; 1 mM for [(hexyloxy)(naphthalen-1-yl)methyl]phosphonic acid (pH 6.2) [McGeary 2009]; 5 mM for [hydroxy(naphthalen-1-yl)methyl]phosphonic acid (pH 6.2) [McGeary 2009]; 7 mM for (naphthalen-1-ylmethyl)phosphonic acid (value above 7) [McGeary 2009]; 0.013 mM for (hexadecylsulfonamido(4-methoxyphenyl)methyl)phosphonic acid (at pH 4.9 and 25°C) [Alimoradi 2017]; 0.092 mM for diethyl(hexadecylsulfonamido(4-methoxyphenyl)methyl)phosphonate (at pH 4.9 and 25°C) [Alimoradi 2017]; 0.421 mM for (dodecylsulfonamido(4-methoxyphenyl)methyl)phosphonic acid (at pH 4.9 and 25°C) [Alimoradi 2017]; 0.759 mM for diethyl(dodecylsulfonamido(4-methoxyphenyl)methyl)phosphonate (at pH 4.9 and 25°C) [Alimoradi 2017]; 3.315 mM for L-Tartrate (at pH 4.9 and 25°C) [Alimoradi 2017]
KM in Phaseolus vulgaris: kinetics [Valizadeh 2004]; 2.2 mM for p-nitrophenyl phosphate (at pH 6.25) [Cox 2007]; 281 mM for methylphosphate (at pH 6.25) [Cox 2007]; 356 mM for methyl-p-nitrophenyl phosphate (at pH 6.25) [Cox 2007]; 2.6 mM for p-nitrophenyl phosphate (at pH 4.9) [Elliott 2006]; 5.9 mM for p-nitrophenyl phosphate (at pH 6.2) [Elliott 2006]; 0.56 mM for p-nitrophenyl phosphate (wild type enzyme) [Yoneyama 2007]; 0.61 mM for p-nitrophenyl phosphate (recombinant enzyme) [Yoneyama 2007]; 3.1 mM for [(decyloxy)(naphthalen-1-yl)methyl]phosphonic acid (pH 6.2) [McGeary 2009]; 3.41 mM for [naphthalen-1-yl(octyloxy)methyl]phosphonic acid (pH 6.2) [McGeary 2009]; 4.28 mM for [(hexyloxy)(naphthalen-1-yl)methyl]phosphonic acid (pH 6.2) [McGeary 2009]; 5.31 mM for [hydroxy(naphthalen-1-yl)methyl]phosphonic acid (pH 6.2) [McGeary 2009]; 5.78 mM for (naphthalen-1-ylmethyl)phosphonic acid (pH 6.2) [McGeary 2009]
kcat in Phaseolus vulgaris: 20 s-1 for methylphosphate (at pH 6.25) [Cox 2007]; 542 s-1 for methyl-p-nitrophenyl phosphate (at pH 6.25) [Cox 2007]; 850 s-1 for p-nitrophenyl phosphate (at pH 6.25) [Cox 2007]
Specific activity in Phaseolus vulgaris: 265.8 µmol/min/mg [Vogel 2002]; 383.3 µmol/min/mg (purified enzyme) [Yoneyama 2004]; 106.3 µmol/min/mg (purified enzyme) [Tejera Garcia 2004]; 1.3 µmol/min/mg (after 1fold purification, using p-nitrophenyl phosphate as a substrate) [Yoneyama 2007]; 32.2 µmol/min/mg (after 25fold purification, using p-nitrophenyl phosphate as a substrate) [Yoneyama 2007]
Expression in Phaseolus vulgaris: up-regulated (induced by phosphate starvation) [Liang 2010]
Localisation in Phaseolus vulgaris: soluble [Tejera Garcia 2004]
Source tissue in Phaseolus vulgaris: seed [Valizadeh 2004]; embryo (expression during elongation in germination) [Yoneyama 2004]; seed (embryonic axes, expression during elongation in germination) [Yoneyama 2004]; leaf (single isozyme alpha) [Tejera Garcia 2004]; root nodule (two isozymes beta and gamma) [Tejera Garcia 2004]; leaf [Olczak 2007, Liang 2010]; fruit [Elliott 2006]; root [Liang 2010]
Post-translational modification in Phaseolus vulgaris: glycoprotein (the enzyme contains five N-linked glycosylation sites at Asn81, Asn109, Asn143, Asn211 and Asn396) [Vogel 2002]; glycoprotein (both subunit types are glycosylated) [Yoneyama 2004]; glycoprotein [Olczak 2007, Yoneyama 2007]
Variants in Phaseolus vulgaris: K301N (activity comparable to the wild type enzyme) [Olczak 2007]; N108S (inactive) [Olczak 2007]; N108S/N170S (inactive) [Olczak 2007]; N108S/N423S (inactive) [Olczak 2007]; N108SS/N170S/N423S (inactive) [Olczak 2007]; N170S (inactive) [Olczak 2007]; N170S/N423S (inactive) [Olczak 2007]; N423S (inactive) [Olczak 2007]; S110A (reduced activity) [Olczak 2007]; S110P (reduced activity) [Olczak 2007]; S110T (activity comparable to the wild type enzyme) [Olczak 2007]; T172A (inactive) [Olczak 2007]; T172S (activity comparable to the wild type enzyme) [Olczak 2007]; T425A (inactive) [Olczak 2007]; T425P (inactive) [Olczak 2007]; T425S (activity comparable to the wild type enzyme) [Olczak 2007]
Subunits in Phaseolus vulgaris: dimer (1 * 45000 + 1 * 56000, SDS-PAGE) [Yoneyama 2004]; three combinations of the two subunit types occur with the 56 kDa subunit dominating, no intersubunit disulfide linkages [Yoneyama 2004]; dimer (1 * 51000 + 1 * 72000, leaf isozyme alpha, SDS-PAGE, 1 * 49000 + 1 * 72000, root nodule isozyme beta, SDS-PAGE) [Tejera Garcia 2004]; trimer (2 * 41000 + 1 * 34000, root nodule isozyme gamma enzyme, SDS-PAGE) [Tejera Garcia 2004]; dimer (1 * 56000 + 1 * 45000, gel filtration, recombinant enzyme) [Yoneyama 2007]; monomer (1 * 34000, SDS-PAGE, gel filtration) [Liang 2010]
Molecular weight in Phaseolus vulgaris: 45000 Da (1 * 45000 + 1 * 56000, SDS-PAGE) [Yoneyama 2004]; 56000 Da (1 * 45000 + 1 * 56000, SDS-PAGE) [Yoneyama 2004]; 96000 Da (gel filtration) [Yoneyama 2004]; 34000 Da (2 * 41000 + 1 * 34000, root nodule isozyme gamma enzyme, SDS-PAGE) [Tejera Garcia 2004]; 41000 Da (2 * 41000 + 1 * 34000, root nodule isozyme gamma enzyme, SDS-PAGE) [Tejera Garcia 2004]; 49000 Da (1 * 51000 + 1 * 72000, leaf isozyme alpha, SDS-PAGE, 1 * 49000 + 1 * 72000, root nodule isozyme beta, SDS-PAGE) [Tejera Garcia 2004]; 51000 Da (1 * 51000 + 1 * 72000, leaf isozyme alpha, SDS-PAGE, 1 * 49000 + 1 * 72000, root nodule isozyme beta, SDS-PAGE) [Tejera Garcia 2004]; 72000 Da (1 * 51000 + 1 * 72000, leaf isozyme alpha, SDS-PAGE, 1 * 49000 + 1 * 72000, root nodule isozyme beta, SDS-PAGE) [Tejera Garcia 2004]; 110000 Da (isozyme beta of root nodule, gel filtration) [Tejera Garcia 2004]; 116000 Da (leaf isozyme alpha, gel filtration) [Tejera Garcia 2004]; 123000 Da (isozyme gamma of root nodule, gel filtration) [Tejera Garcia 2004]; 45000 Da (1 * 56000 + 1 * 45000, gel filtration, recombinant enzyme) [Yoneyama 2007]; 56000 Da (1 * 56000 + 1 * 45000, gel filtration, recombinant enzyme) [Yoneyama 2007]; 110000 Da (gel filtration, recombinant enzyme) [Yoneyama 2007]; 120000 Da (SDS-PAGE, recombinant enzyme) [Yoneyama 2007]; 34000 Da (SDS-PAGE, gel filtration) [Liang 2010]
pH optimum in Phaseolus vulgaris: 6.1 (native and recombinant enzyme) [Vogel 2002]; 3-3.5 (highest catalytic efficiency) [Valizadeh 2004]; 6 [Yoneyama 2004, Yoneyama 2007]; 5.6 [Tejera Garcia 2004]; 6.25 [Cox 2007]; 6.2 [Elliott 2006, McGeary 2009]; 6-8 [Liang 2010]
pH range in Phaseolus vulgaris: 4-7 (inactive below pH 4.0 and above pH 7.0) [Tejera Garcia 2004]; 4-7 [Yoneyama 2007]
Temperature optimum in Phaseolus vulgaris: 30 °C (assay at) [Yoneyama 2004]; 30 °C [Tejera Garcia 2004]
Thermal stability in Phaseolus vulgaris: 30-70 °C (activity decreases by 80% at 70°C compared with 30°C after 30 min of incubation) [Liang 2010]
Crystal structure in Phaseolus vulgaris: hanging drop vapour diffusion method, co-crystallization of PAP in the presence of 50 mM NaF [Schenk 2008]
Cloning in Phaseolus vulgaris: expression in High Five insect cells [Vogel 2002]; gene KeACP, DNA and amino acid sequence determination and analysis [Yoneyama 2004]; expressed in Sf9 TriEx insect cells [Olczak 2007]; expressed in Pichia pastoris [Yoneyama 2007]
Purification in Phaseolus vulgaris: recombinant enzyme [Vogel 2002]; to over 95% purity [Valizadeh 2004]; 852fold to homogeneity from embryonic axes by DEAE ion exchange and concanavalin A affinity chromatography [Yoneyama 2004]; 120.7fold from root nodules and leaves by ammonium sulfate fractionation, DEAE ion exchange chromatography, ultrafiltration, and gel filtration [Tejera Garcia 2004]; CM-cellulose resin chromatography and Sephadex S-300 gel filtration [Elliott 2006]; ProBond resin nickel affinity column chromatography [Yoneyama 2007]; from roots: ammonium sulfate precipitation, nondenaturing PAGE, ion-exchange chromatography [Liang 2010]; CM-cellulose column chromatography and Sephadex S-300 gel filtration [Hussein 2019]
Names used in Phaseolus vulgaris: kbPAP [Vogel 2002]; purple acid phosphatase [Vogel 2002, Valizadeh 2004, Olczak 2007, Schenk 2008, Cox 2007, Elliott 2006, McGeary 2009, Alimoradi 2017, Hussein 2019]; colorless acid phosphatase [Yoneyama 2004]; KeACP [Yoneyama 2004]; the colorless acid phosphatase is distinct from the purple acid phosphatase [Yoneyama 2004]; ACP [Tejera Garcia 2004]; non-specific acid phosphatase [Tejera Garcia 2004]; PAP [Olczak 2007, Schenk 2008, Cox 2007, Elliott 2006, Alimoradi 2017, Hussein 2019]; KhACP (shows also chloroperoxidase activity) [Yoneyama 2007]; rkbPAP [McGeary 2009]; purple acid phosphatase PvPAP3 [Liang 2010]; rkbPAP (red kidney bean PAP) [Mohd-Pahmi 2011]; tartrate-resistant acid phosphatase [Hussein 2019]

References:
[Vogel 2002] Vogel, A.; Borchers, T.; Marcus, K.; Meyer, H.E.; Krebs, B.; Spener, F. Heterologous expression and characterization of recombinant purple acid phosphatase from red kidney bean (2002), Arch. Biochem. Biophys., 401, 164-172.
[Coello 2002] Coello, P. Purification and characterization of secreted acid phosphatase in phosphorus-deficient Arabidopsis thaliana (2002), Physiol. Plant., 116, 293-298.
[Valizadeh 2004] Valizadeh, M.; Schenk, G.; Nash, K.; Oddie, G.W.; Guddat, L.W.; Hume, D.A.; de Jersey, J.; Burke, T.R.; Hamilton, S. Phosphotyrosyl peptides and analogues as substrates and inhibitors of purple acid phosphatases (2004), Arch. Biochem. Biophys., 424, 154-162.
[Yoneyama 2004] Yoneyama, T.; Shiozawa, M.; Nakamura, M.; Suzuki, T.; Sagane, Y.; Katoh, Y.; Watanabe, T.; Ohyama, T. Characterization of a novel acid phosphatase from embryonic axes of kidney bean exhibiting vanadate-dependent chloroperoxidase activity (2004), J. Biol. Chem., 279, 37477-37484.
[Tejera Garcia 2004] Tejera Garcia, N.A.; Olivera, M.; Iribarne, C.; Lluch, C. Partial purification and characterization of a non-specific acid phosphatase in leaves and root nodules of Phaseolus vulgaris (2004), Plant Physiol. Biochem., 42, 585-591.
[Olczak 2007] Olczak, M.; Olczak, T. N-glycosylation sites of plant purple acid phosphatases important for protein expression and secretion in insect cells (2007), Arch. Biochem. Biophys., 461, 247-254.
[Schenk 2008] Schenk, G.; Elliott, T.W.; Leung, E.; Carrington, L.E.; Mitic, N.; Gahan, L.R.; Guddat, L.W. Crystal structures of a purple acid phosphatase, representing different steps of this enzymes catalytic cycle (2008), BMC Struct. Biol., 8, 6.
[Cox 2007] Cox, R.S.; Schenk, G.; Mitic, N.; Gahan, L.R.; Hengge, A.C. Diesterase activity and substrate binding in purple acid phosphatases (2007), J. Am. Chem. Soc., 129, 9550-9551.
[Elliott 2006] Elliott, T.W.; Mitic, N.; Gahan, L.R.; Guddat, L.W.; Schenk, G. Inhibition studies of purple acid phosphatases: implications for the catalytic mechanism (2006), J. Braz. Chem. Soc., 17, 1558-1565.
[Veljanovski 2006] Veljanovski, V.; Vanderbeld, B.; Knowles, V.L.; Snedden, W.A.; Plaxton, W.C. Biochemical and molecular characterization of AtPAP26, a vacuolar purple acid phosphatase up-regulated in phosphate-deprived Arabidopsis suspension cells and seedlings (2006), Plant Physiol., 142, 1282-1293.
[Zhang 2008] Zhang, W.; Gruszewski, H.A.; Chevone, B.I.; Nessler, C.L. An Arabidopsis purple acid phosphatase with phytase activity increases foliar ascorbate (2008), Plant Physiol., 146, 431-440.
[Yoneyama 2007] Yoneyama, T.; Taira, M.; Suzuki, T.; Nakamura, M.; Niwa, K.; Watanabe, T.; Ohyama, T. Expression and characterization of a recombinant unique acid phosphatase from kidney bean hypocotyl exhibiting chloroperoxidase activity in the yeast Pichia pastoris (2007), Protein Expr. Purif., 53, 31-39.
[McGeary 2009] McGeary, R.P.; Vella, P.; Mak, J.Y.; Guddat, L.W.; Schenk, G. Inhibition of purple acid phosphatase with alpha-alkoxynaphthylmethylphosphonic acids (2009), Bioorg. Med. Chem. Lett., 19, 163-166.
[Siddique 2009] Siddique, S.; Endres, S.; Atkins, J.M.; Szakasits, D.; Wieczorek, K.; Hofmann, J.; Blaukopf, C.; Urwin, P.E.; Tenhaken, R.; Grundler, F.M.; Kreil, D.P.; Bohlmann, H. Myo-inositol oxygenase genes are involved in the development of syncytia induced by Heterodera schachtii in Arabidopsis roots (2009), New Phytol., 184, 457-472.
[Reddy 2010] Reddy, V.S.; Rao, D.K.; Rajasekharan, R. Functional characterization of lysophosphatidic acid phosphatase from Arabidopsis thaliana (2010), Biochim. Biophys. Acta, 1801, 455-461.
[Kuang 2009] Kuang, R.; Chan, K.H.; Yeung, E.; Lim, B.L. Molecular and biochemical characterization of AtPAP15, a purple acid phosphatase with phytase activity, in Arabidopsis (2009), Plant Physiol., 151, 199-209.
[Liang 2010] Liang, C.; Tian, J.; Lam, H.M.; Lim, B.L.; Yan, X.; Liao, H. Biochemical and molecular characterization of PvPAP3, a novel purple acid phosphatase isolated from common bean enhancing extracellular ATP utilization (2010), Plant Physiol., 152, 854-865.
[Mohd-Pahmi 2011] Mohd-Pahmi, S.H.; Hussein, W.M.; Schenk, G.; McGeary, R.P. Synthesis, modelling and kinetic assays of potent inhibitors of purple acid phosphatase (2011), Bioorg. Med. Chem. Lett., 21, 3092-3094.
[Jin 2011] Jin, Y.; Won, S.; Jeon, H.; Park, S.; Kim, M. Identification and molecular characterization of a low acid phosphatase 3 (lap3) mutant based on the screening of an Arabidopsis activation-tagged population (2011), Plant Biotechnol. Rep., 5, 45-51.
[Tran 2010] Tran, H.T.; Qian, W.; Hurley, B.A.; She, Y.M.; Wang, D.; Plaxton, W.C. Biochemical and molecular characterization of AtPAP12 and AtPAP26: the predominant purple acid phosphatase isozymes secreted by phosphate-starved Arabidopsis thaliana (2010), Plant Cell Environ., 33, 1789-1803.
[Wu 2011] Wu, H.Y.; Liu, M.S.; Lin, T.P.; Cheng, Y.S. Structural and functional assays of AtTLP18.3 identify its novel acid phosphatase activity in thylakoid lumen (2011), Plant Physiol., 157, 1015-1025.
[Wang 2011] Wang, L.; Li, Z.; Qian, W.; Guo, W.; Gao, X.; Huang, L.; Wang, H.; Zhu, H.; Wu, J.W.; Wang, D.; Liu, D. Arabidopsis purple acid phosphatase AtPAP10 is predominantly associated with the root surface and plays an important role in plant tolerance to phosphate limitation (2011), Plant Physiol., 157, 1283-99.
[Zhang 2014] Zhang, Y.; Wang, X.; Lu, S.; Liu, D. A major root-associated acid phosphatase in Arabidopsis, AtPAP10, is regulated by both local and systemic signals under phosphate starvation (2014), J. Exp. Bot., 65, 6577-6588.
[Nasri 2016] Nasri, N.; Maatallah, S.; Kaddour, R.; Lachaal, M. Effect of salinity on Arabidopsis thaliana seed germination and acid phosphatase activity (2016), Arch. Biol. Sci., 68, 17-23 .
[Alimoradi 2017] Alimoradi, N.; Ashrafi-Kooshk, M.R.; Shahlaei, M.; Maghsoudi, S.; Adibi, H.; McGeary, R.P.; Khodarahmi, R. Diethyl (alkylsulfonamido(4-methoxyphenyl)methyl)phosphonate/phosphonic acid derivatives act as acid phosphatase inhibitors synthesis accompanied by experimental and molecular modeling assessments (2017), J. Enzyme Inhib. Med. Chem., 32, 20-28 .
[Hussein 2019] Hussein, W.; Feder, D.; Schenk, G.; Guddat, L.; McGeary, R. Synthesis and evaluation of novel purple acid phosphatase inhibitors (2019), MedChemComm, 10, 61-71 .